A4GALT (Homo sapiens): relations recorded in KEGG
The pairs below are inferred automatically from reactions and complexes. Any citations are for those, not for the pair itself.

A4GALT catalyses a step that follows the step catalysed by B3GLCT; B4GALT5 [PMID 10748143, 12888565, 23882130, 24498430, 33673027]; ENTPD3; EXTL3; GBGT1; GCNT3; GCNT4; GXYLT1; GYS2; LFNG; MGAT5B; OGT; PLOD3; PNPT1; POGLUT1; POMGNT1.
A4GALT catalyses a step that precedes the step catalysed by AK3; B3GLCT; B4GALT5; ENTPD3; ENTPD5; EXTL3; GBGT1; GCNT3; GCNT4; GXYLT1; LFNG; MGAT5B; OGT; PLOD3; PNPT1; POGLUT1; POMGNT1.